LINC01556 (Homo sapiens): relations recorded in Comparative Toxicogenomics Database

LINC01556 is affected by bisphenol A [PMID 31715268]; gold molecular entity [PMID 34973136]; silicon dioxide [PMID 25895662, 34973136].